Nadolol
Mus musculus, Comparative Toxicogenomics Database, MeSH D009248

Interactions in context:
- [Nadolol co-treated with Mifepristone] promotes the reaction [methyldithiocarbamate promotes the reaction [Lipopolysaccharides results in increased secretion of IL10 protein]] (PMID 16321413)
- [Nadolol co-treated with Mifepristone] inhibits the reaction [methyldithiocarbamate inhibits the reaction [Lipopolysaccharides results in increased secretion of IL12B protein]] (PMID 16321413)
